a 5'-end (5'-triphosphoguanosine)-(2'-O-methyladenylyl)-adenylyl-cytidylyl-adenosine in mRNA (cpd43081) in ModelSEED biochemistry

Formed in:
- S-Adenosyl-L-methionine + a 5'-end (5'-triphosphoguanosine)-adenylyl-adenylyl-cytidylyl-adenosine in mRNA <=> S-Adenosyl-homocysteine + H+ + a 5'-end (5'-triphosphoguanosine)-(2'-O-methyladenylyl)-adenylyl-cytidylyl-adenosine in mRNA (rxn55851)
Consumed in:
- S-Adenosyl-L-methionine + a 5'-end (5'-triphosphoguanosine)-(2'-O-methyladenylyl)-adenylyl-cytidylyl-adenosine in mRNA <=> S-Adenosyl-homocysteine + a 5'-end (N(7)-methyl 5'-triphosphoguanosine)-(2'-O-methyladenylyl)-adenylyl-cytidylyl-adenosine in mRNA (rxn55863)